Schematic representation of the sphingolipid biosynthesis pathway in plants
Plant sphingolipids: decoding the enigma of the Sphinx. Mickael O. Pata, et al. New Phytol. ;185(3):611-630. PMC2848707, F3

Schematic representation of the sphingolipid biosynthesis pathway in plants. All metabolic steps indicated by a plain arrow have been demonstrated in vitro. Activities are indicated in black boxes. Genes which have been cloned are indicated in dark grey ovals. The substrates for desaturation and fatty acid (FA) hydroxylase remain to be determined. Although ceramidase (CDase) activity has been detected, the substrate specificity remains to be characterized. Note that reverse CDase activity (RCDA) and CDase are activities from the same enzyme. LCB, long chain base; IPC, inositolphospho ceramide.
